G-protein coupled receptor 62 (gene GPR62, UniProt Q9BZJ7, HMDBP13668); also called G-protein coupled receptor GPCR8, G-protein coupled receptor KPG_005, hGPCR8

Organism: Homo sapiens
Specific function: Orphan G-protein coupled receptor. Constitutively activates the G(q/11)/inositol phosphate and the G(s)-alpha/cAMP signaling pathways (PubMed:28827538). Has spontaneous activity for beta-arrestin recruitment (PubMed:28827538). Shows a reciprocal modulation of signaling functions with the melatonin receptor MTNR1B most likely through receptor heteromerization (PubMed:28827538).
Domains: 7tm_1 (PF00001)

Gene Ontology:
Biological process: positive regulation of cAMP-mediated signaling; inositol phosphate-mediated signaling; G-protein coupled receptor signaling pathway
Cellular component: plasma membrane; endosome membrane; receptor complex; endosome; integral to membrane
Molecular function: G protein-coupled receptor activity; arrestin family protein binding; identical protein binding

References:
PMID 16641997, PMID 12044878, PMID 11165367, PMID 28827538